A drug

[Properties]
  Formula: C19H26N4O4. HCl
  Exact mass: 410.1721
  Mol weight: 410.89

[Efficacy]
  Bronchodilator

The drug described above: Piquizil hydrochloride (USAN)
KEGG drug D05490

[Cross-references]
  CAS: 23256-26-0
  PubChem: 47207159
  LigandBox: D05490
  NIKKAJI: J244.541G
